Module: Complete nitrification, comammox, ammonia => nitrite => nitrate
KEGG module M00804
Class: Pathway modules > Energy metabolism > Nitrogen metabolism

Reaction steps:
Step 1: Ammonia => Hydroxylamine. Ammonia + Oxygen + Ubiquinol <=> Hydroxylamine + H2O + Ubiquinone (R00148, EC 1.14.99.39); catalysed by methane/ammonia monooxygenase subunit B (pmoB-amoB, K10945), methane/ammonia monooxygenase subunit C (pmoC-amoC, K10946), ammonia monooxygenase subunit A (amoA, K28504).
Step 2: Hydroxylamine => Nitrite. Hydroxylamine + H2O + 4 Ferricytochrome c <=> Nitrite + 4 Ferrocytochrome c + 5 H+ (R10164, EC 1.7.2.6); catalysed by hydroxylamine dehydrogenase (hao, K10535).
Step 3: Nitrite => Nitrate. Nitrite + Acceptor + H2O <=> Nitrate + Reduced acceptor (R00798, EC 1.7.99.-); catalysed by nitrate reductase / nitrite oxidoreductase, alpha subunit (narG, narZ, K00370), nitrate reductase / nitrite oxidoreductase, beta subunit (narH, narY, K00371). Genes: E. coli narG, narZ, narH, narY.

Required orthologs, block by block:
Step 1: complex of ammonia monooxygenase subunit A (amoA, K28504) + methane/ammonia monooxygenase subunit B (pmoB-amoB, K10945) + methane/ammonia monooxygenase subunit C (pmoC-amoC, K10946)
Step 2: hydroxylamine dehydrogenase (hao, K10535)
Step 3: complex of nitrate reductase / nitrite oxidoreductase, alpha subunit (narG, narZ, K00370) + nitrate reductase / nitrite oxidoreductase, beta subunit (narH, narY, K00371)

Logical definition:
K28504+K10945+K10946 K10535 K00370+K00371

Organisms with the complete set:
2 genomes: Bacteria 2
Including Candidatus Nitrospira inopinata, Candidatus Nitrospira kreftii

Pathways:
Nitrogen metabolism (map00910)
Metabolic pathways (map01100)
Microbial metabolism in diverse environments (map01120)
Nitrogen cycle (map01310)

References:
Daims H et al. Complete nitrification by Nitrospira bacteria. Nature 528:504-9 (2015) doi:10.1038/nature16461
van Kessel MA et al. Complete nitrification by a single microorganism. Nature 528:555-9 (2015) doi:10.1038/nature16459
